albonoursin synthase
EC 1.3.3.13
Class: Oxidoreductases > Acting on the CH-CH group of donors > With oxygen as acceptor
Systematic name: cyclo(L-leucyl-L-phenylalanyl):oxygen oxidoreductase
Also called: cyclo(dipeptide):oxygen oxidoreductase; cyclic dipeptide oxidase; AlbA

Reaction:
* cyclo(L-leucyl-L-phenylalanyl) + 2 O2 = albonoursin + 2 H2O2 (overall reaction)
* (1a) cyclo(L-leucyl-L-phenylalanyl) + O2 = cyclo[(Z)-alpha,beta-didehydrophenylalanyl-L-leucyl] + H2O2
* (1b) cyclo[(Z)-alpha,beta-didehydrophenylalanyl-L-leucyl] + O2 = albonoursin + H2O2

Reactions in KEGG:
* Cyclo(L-leucyl-L-phenylalanyl) + 2 Oxygen <=> Albonoursin + 2 Hydrogen peroxide (R10329)
* Cyclo(L-leucyl-L-phenylalanyl) + Oxygen <=> Cyclo[(Z)-alpha,beta-didehydrophenylalanyl-L-leucyl] + Hydrogen peroxide (R10327)
* Cyclo[(Z)-alpha,beta-didehydrophenylalanyl-L-leucyl] + Oxygen <=> Albonoursin + Hydrogen peroxide (R10328)

Substrates:
* cyclo(L-leucyl-L-phenylalanyl); O2; cyclo[(Z)-alpha,beta-didehydrophenylalanyl-L-leucyl]

Products:
* albonoursin; H2O2; cyclo[(Z)-alpha,beta-didehydrophenylalanyl-L-leucyl]

Comment:
* A flavoprotein from the bacterium Streptomyces noursei. The enzyme can also oxidize several other cyclo dipeptides, the best being cyclo(L-tryptophyl-L-tryptophyl) and cyclo(L-phenylalanyl-L-phenylalanyl) [1,2].

Orthologs:
* albonoursin synthase (albA, K21375)

History:
* EC 1.3.3.13 created 2013

References:
* Gondry M et al. Cyclic dipeptide oxidase from Streptomyces noursei. Isolation, purification and partial characterization of a novel, amino acyl alpha,beta-dehydrogenase. Eur J Biochem 268:1712-21 (2001) PMID:11248691
* Lautru S et al. The albonoursin gene Cluster of S noursei biosynthesis of diketopiperazine metabolites independent of nonribosomal peptide synthetases. Chem Biol 9:1355-64 (2002) PMID:12498889
